Sodium/myo-inositol cotransporter 2 (gene SLC5A11, UniProt Q3ZC26, BMDBP01874)

Organism: Bos taurus
Type: enzyme
General function: Involved in sodium ion binding
Specific function: Involved in the sodium-dependent cotransport of myo-inositol (MI) with a Na(+):MI stoichiometry of 2:1. Exclusively responsible for apical MI transport and absorption in intestine. Also can transport D-chiro-inositol (DCI) but not L-fructose. Exhibits stereospecific cotransport of both D-glucose and D-xylose. May induce apoptosis through the TNF-alpha, PDCD1 pathway. May play a role in the regulation of MI concentration in serum, involving reabsorption in at least the proximal tubule of the kidney.

Pathways
Lactose Degradation (SMP0087253); Trehalose Degradation (SMP0087263)

Associated metabolites
D-Xylose; D-Glucose; Myoinositol; Sodium; D-Fructose